Organisms with evidence: Zea mays, Zea mays
Source: PlantCyc 17.0

Reactions in order:
1. geranylgeranyl pyrophosphate => (-)-ent-copalyl pyrophosphate (EC 5.5.1.13)
   enzyme: ent-copalyl diphosphate synthase [Setaria italica], encoded by Seita.9G351400, Seita.9G262400, Seita.2G144900, Seita.1G203600
   enzyme: ent-copalyl diphosphate synthase [Zea mays], encoded by Zm00001eb167120
   enzyme: ent-copalyl diphosphate synthase, encoded by Pavir.9KG170400, Pavir.3KG444700, Pavir.1KG339400, Pavir.9NG385700
   enzyme: ent-copalyl diphosphate synthase [Oryza sativa], encoded by CPS1; evidence: PMID 15341631. Note: The OsCPS1 gene isolated from Oryza sativa encodes an ent-copalyl diphosphate synthase (ent-CPD synthase). This recombinant enzyme expressed as a GST-fusion in E.coli was shown to convert geranylgeranyl diphosphate (GGDP) into ent-copalyl diphosphate. Unlike the other ent-copalyl diphosphate synthase encoded by OsCyc2, which is apparently involved in phytoalexins biosynthesis, OsCPS1 is involved in gibberellins biosynthesis [PMID 15341631, 15075394].
   enzyme: ent-copalyl diphosphate synthase [Oryza sativa], encoded by Cyc2 (CYC2); evidence: PMID 15341631. Note: The OsCyc2 gene isolated from Oryza sativa encodes an ent-copalyl diphosphate synthase (ent-CPD synthase). This recombinant enzyme expressed as a GST-fusion in E.coli was shown to convert geranylgeranyl diphosphate (GGDP) into ent-copalyl diphosphate. Unlike the other ent-copalyl diphosphate synthase encoded by OsCPS1, which is apparently involved in gibberellins biosynthesis, OsCyc2 is involved in phytoalexins biosynthesis.
   enzyme: ent-copalyl pyrophosphate synthase [Zea mays], encoded by Zm00001d032961; evidence: PMID 7696880
   enzyme: ent-copalyl diphosphate synthase [Arabidopsis thaliana], encoded by CPS (AT4G02780); evidence: PMID 12805613, 7994182. Note: The Arabidopsis thaliana ga1 mutants are male-sterile dwarfs whose mutant phenotypes can be restored by application of exogenous gibberellin (GA). These mutants contain reduced levels of GAs and the ent-kaurene synthase activity in cell-free preparations from ga1 mutants is very low compared to wild-type. The functional study of the CPS (GA1) demonstrated that the protein encoded by this gene has ent-kaurene synthase A activity, which is responsible for the conversion of geranylgeranyl diphosphate (GGPP) into ent-kaurene biosynthesis intermediate: copalyl diphosphate (CPP). The gene was expressed in E.coli where it was shown to convert GGPP into CPP.
   enzyme: ent-copalyl diphosphate synthase [Zea mays], encoded by cpps2. Note: CPPS2, aka AN2 is an ent-copalyl diphosphate (ent-CPP) synthase from maize that has been functionally characterized following expression in E.coli and partial purification. The sequence associated with this enzyme was obtained from a maize inbred variety known as CO387 [PMID 16307364, 21402917]. A related CPPS protein, AN1 [anther ear1) from maize also has this enzymatic activity (Genbank Ref_Seq: NM_001111859, UniProt Q41771). However, while AN1 appears to be involved largely in gibberellin metabolism, CPPS2 is more likely to serve in the production of defense compounds, such as the kauralexins, because its transcript levels are upregulated in response to the fungal pathogens Fusarium graminearum, Ustilago maydis, and Rhizopus microsporus[PMID 18564380, 16307364, 21402917].
   enzyme: ent-kaurene synthase [Physcomitrium patens], encoded by CPS/KS; evidence: PMID 17064690. Note: A cDNA clone was isolated from the moss Physcomitrella patens and recombinantly expressed and characterized. The expressed protein is a bifunctional enzyme with similarity to the fungal bifunctional copalyl diphosphate synthase (CPS) and ent-kaurene synthase (KS). This enzyme catalyzes the conversion of all-trans-geranyl-geranyl diphosphate into ent-16-a-hydroxy-kaurene without the formation of the intermediate copalyl diphosphate as observed in higher plants. By mutation complementation studies, it was shown that the enzyme sequence has the signature motifs DVDD and DDYFD. The DVDD motif has the CPS actvity and the DDYFD has the KS activity.
2. (-)-ent-copalyl pyrophosphate => pyrophosphate + ent-kaurene (EC 4.2.3.19)
   enzyme: ent-kaurene synthase [Fragaria x ananassa], gene not recorded (protein FXAC_11G13021.T1)
   enzyme: ent-kaurene synthase [Arabidopsis thaliana], encoded by KS1 (AT1G79460); evidence: PMID 11722763, 9536043, 12805613. Note: The Arabidopsis thaliana ga2-1 mutant is a non-germinating, extreme dwarf whose mutant phenotypes is similar to that observed for the strong ga1 alleles and can be restored by exogenous application of ent-kaurene. Cell-free preparations from ga2 mutant siliques lack ent-kaurene synthase activity. The functional study of the KS1 gene (also known as GA2) demonstrated that the protein (AtKS1) encoded by this gene has ent-kaurene synthase B activity, which is responsible for the conversion of copalyl diphosphate (CPP) into ent-kaurene. The gene was expressed in E.coli where it was shown to convert a significant amount of CPP into ent-kaurene.
   enzyme: ent-kaurene synthase [Setaria italica], encoded by Seita.7G233500, Seita.7G233600
   enzyme: ent-kaurene synthase [Zea mays], encoded by TPS1; evidence: PMID 12481088. Note: The TPS1 gene was isolated from a maize EST library based on sequence similarities with terpene synthases from other species. This gene was characterized by heterologous expression in Escherichia coli where it was shown to encode a terpene synthase. The bacterial extract containing the heterologous protein was incubated in the presence of geranyl diphosphate, (2E,6E)-farnesyl diphosphate and geranylgeranyl diphosphate. The enzyme did not accept geranylgeranyl diphosphate as substrate. In the presence of (2E,6E)-farnesyl diphosphate, the enzyme produces three acyclic sesquiterpenes: (2E,6E)-farnesol (45%), (3R,6E)-nerolidol (29%) and (E)-β-farnesene (26%). In the presence of geranyl diphosphate, the enzyme produces two acyclic monoterpenes: (3R)-linalool and geraniol. A chiral analysis of linalool showed that it was almost exclusively in its (3R)-enantiomeric form. Divalent cations are required for activity. Mg2+ and Mn2+ ions gave substantial activity (the highest activity was obtained with Mg2+ at 5 mM). The respective Km values for Mg2+ and Mn2+ are 470 and 26 μM.
   enzyme: ent-kaurene synthase, encoded by Pavir.7NG404900, Pavir.7KG337500
   enzyme: ent-kaurene synthase [Cucurbita maxima], encoded by KSB; evidence: PMID 15287973. Note: As part of a preliminary survey of orphan enzymatic activities performed in the summer of 2004 by Pouliot et al., this protein was confirmed to catalyze an enzymatic orphan for which no sequence information was initially believed to be available ('orphan activity'). See.
3. (-)-ent-copalyl pyrophosphate => pyrophosphate + ent-isokaurene (EC 4.2.3.103)
   enzyme: ent-isokaurene synthase [Oryza sativa], encoded by KSL6; evidence: PMID 17141283. Note: Using a functional genomics approach with the Arabidopsis thaliana kaurene synthase as probe putative diterpene synthases have been discovered in silico. The data have been applied to the rice genome which lead to the identification of a cDNA encoding for a ent-isokaurene synthase (KSL6). The ent-isokaurene synthase was able to catalyze the conversion of (-)-ent-copalyl diphosphate to ent-isokaurene [PMID 17141283, 16861806]. The transcription of KSL6 is not inducible by UV or fungal elicitors and contains the divalent metal binding motif characteristic for diterpene synthase class I proteins. The KSL6 was very similar to the other ent-isokaurene synthase KSL5 identified in Oryza sativa with 93% identity at the nucleotide level.
   enzyme: ent-isokaurene synthase [Oryza sativa], encoded by KSL5i; evidence: PMID 17141283, 16861806, 17456599. Note: Using a functional genomics approach with the Arabidopsis thaliana kaurene synthase as probe putative diterpene synthases have been discovered in silico. The data have been applied to the rice genome which lead to the identification of a cDNA encoding for a ent-isokaurene synthase (KSL5). The ent-isokaurene synthase was able to catalyze the conversion of (-)-ent-copalyl diphosphate to ent-isokaurene. The enzyme which was isolated from the cultivar indica differed from the one in the cultivar japonica, i.e. ent-pimara-8(14),15-diene synthase which yielded ent-pimara-8(14),15-diene with the same substrate, i.e. (-)-ent-copalyl diphosphate. It could be demonstrated that this different catalytic behavior was due to one simple switch of an amino acid residue in the active site from L-isoleucine to L-threonine. The transcription of KSL5 is not inducible by UV or fungal elicitors and contains the divalent metal binding motif characteristic for diterpene synthase class I proteins.
   follows step 1
4. ent-isokaurene + dioxygen + a reduced [NADPH-hemoprotein reductase] => kauralexin B1 + H2O + an oxidized [NADPH-hemoprotein reductase] + H+ (EC 1.14.14)
   no enzyme is linked to this step in the database
5. kauralexin B1 + dioxygen + a reduced [NADPH-hemoprotein reductase] => kauralexin B3 + H2O + an oxidized [NADPH-hemoprotein reductase] (EC 1.14.14)
   no enzyme is linked to this step in the database
6. kauralexin B3 + dioxygen + a reduced [NADPH-hemoprotein reductase] => kauralexin B2 + H2O + an oxidized [NADPH-hemoprotein reductase] + H+ (EC 1.14.14)
   no enzyme is linked to this step in the database
7. ent-kaurene + dioxygen + a reduced [NADPH-hemoprotein reductase] => kauralexin A1 + H2O + an oxidized [NADPH-hemoprotein reductase] + H+ (EC 1.14.14)
   no enzyme is linked to this step in the database
8. kauralexin A1 + dioxygen + a reduced [NADPH-hemoprotein reductase] => kauralexin A3 + H2O + an oxidized [NADPH-hemoprotein reductase] (EC 1.14.14)
   no enzyme is linked to this step in the database
9. kauralexin A3 + dioxygen + a reduced [NADPH-hemoprotein reductase] => kauralexin A2 + H2O + an oxidized [NADPH-hemoprotein reductase] + H+ (EC 1.14.14)
   no enzyme is linked to this step in the database

Genes (24): Seita.9G351400, Zm00001eb167120, Pavir.9KG170400, Pavir.3KG444700, CPS1, Cyc2, Seita.9G262400, Zm00001d032961, Pavir.1KG339400, Pavir.9NG385700, CPS, cpps2, CPS/KS, Seita.2G144900, Seita.1G203600, KS1, Seita.7G233500, TPS1, Seita.7G233600, Pavir.7NG404900, Pavir.7KG337500, KSB, KSL6, KSL5i

The pathway described above is: kauralexin biosynthesis

Identifier: PWY-6887
Pathway class: Terpenoid Phytoalexin Biosynthesis; Diterpenoid Biosynthesis
Sub-pathways: ent-kaurene biosynthesis I
Expected taxonomic range: Embryophyta
References: PMID 16660976, 21402917, 17141283

Summary:
General Background Kauralexins are a class of ent-kaurene-related diterpenoid defense compounds found in maize. They are produced in response to a variety of biotic threats, including the larvae of the European corn borer Ostrinia nubilalis and fungi such as Rhizopus microsporus and Fusarium graminearum. Jasmonic acid and ethylene can also work synergistically to promote kauralexin production. Kauralexins can also be detected in the scutella of 19 diverse maize inbred lines suggesting that these compounds are broadly or universally expressed among all maize varieties [PMID 21402917]. Importantly, at low concentrations, kauralexin A3 and kauralexin B3 reduce the growth of R. microsporus and C.graminicola. In addition, in choice and nonchoice assays Ostrinia nubilalis consume less tissue treated with these compounds than untreated control tissue, indicating that kauralexins also have anti-feedant properties [PMID 21402917]. About This Pathway Although many of the compounds in this pathway have been identified experimentally, notably kauralexin A1, A2, A3, and B1, B2, and B3 [PMID 21402917] the overall pathway scheme is proposed largely based on the sequence of enzymatic activities observed in other terpenoid biosynthetic routes, such as juvenile hormone III biosynthesis I. Several lines of evidence suggest that kauralexin production depends on the activity of An2, including the increased level of An2 transcripts that accumulate prior to kauralexin accumulation [PMID 21402917]. Tranformation of ent-CPP to ent-kaurene and ent-isokaurene likely requires the activity two different synthases. In rice, these labdane-related diterpene cyclases show show quite stringent specificity. For example, OsKS1 (kaurane synthase 1) produces ent-kaurene whereas OsKSL5/6 (kaurane-synthase-like 5/6) appears to primarily catalyze the formation of ent-isokaurene [PMID 17141283]. Maize may have similarly stereospecific kaurene synthases. The remainder of the reactions in the pathway are likely catalyzed by one or more cytochrome p450 enzymes and the predicted NADPH cofactors and oxygen inputs have been included on that basis. It is likely that these p450 enzymes would catalyze the formation of an alcohol and then its conversion to an aldehyde and finally a carboxylic acid to give rise to kauralexin A1 and kauralexin B1. The same series of reactions would likely be repeated on a different carbon atom to produce first two alcohols (not shown) followed by aldehydes kauralexin A3 and kauralexin B3 and finally the dicarboxylates kauralexin A2 and kauralexin B2. This series of reactions has been observed for several other p450 enzymes that act in plant secondary metabolism, such as those that participate in costunolide biosynthesis and gibberellin metabolism [PMID 12127586, 20351109, 11722763]. Identification of all of the unknown enzymes and the intermediate compounds that participate in kauralexin biosynthesis will lead to a better understanding of this overall pathway and its role in maize defense against fungi, herbivory, and other biotic threats.
